Pathway figure: Links between Lipid and Iron Metabolic Pathways
Paper: Links Between Iron and Lipids: Implications in Some Major Human Diseases. Stephanie Rockfield, et al. Pharmaceuticals (Basel). 2018 Dec;11(4):113. PMC6315991, Figure 1
Text mining of the figure suggests these Homo sapiens genes: SC5D, EBP, NSDHL, TM7SF2, HAMP, ACY1, HMGCR, ACACA, ACLY, GPAM, FES, LCAT, LOX, HEPH, STEAP3, NCOA4, PCBP1, RP1

Caption: Links between Lipid and Iron Metabolic Pathways. (Top) Pyruvate, a product of glycolysis, is converted to acetyl-CoA in the mitochondria. Acetyl-CoA feeds into the Krebs (TCA) cycle, illustrated in light blue, to generate citrate; the conversion of citrate to isocitrate is mediated by the enzyme aconitase and requires binding to Fe-S clusters (as indicated by the brown circle). Citrate can also be transported from the mitochondria to the cytosolic compartment where it is used to generate acetyl-CoA; this molecule can then feed into either the cholesterol biosynthetic pathway (green) or the fatty acid synthesis pathway (yellow). Elevated liver iron concentrations correlated with increased mRNA expression of several genes involved in cholesterol biosynthesis (namely, HMGCR, PMVK, CYP51, TM7SF2, NSDHL, EBP, and SC5D), as indicated with brown triangles (see ). Exogenous fatty acids can also be imported into the cell; together, fatty acids, triacylglycerides, and cholesterol esters are essential components of lipid droplets. As detailed in , iron can promote both fatty acid import and lipid droplet formation. Synthesis of triacylglycerides, as well as phospholipids (and their modification), are presented in pink, whereas the sphingolipid metabolic pathway is displayed in dark blue. Iron can promote the production of ceramide (indicated with a brown triangle), and in turn induces HAMP expression, which negatively regulates FPN1 (refer to ). Furthermore, our own unpublished work suggests iron treatment in human fallopian tube secretory epithelial cells (FTSECs) increases mRNA expression of autotaxin (ATX), which is involved in generating lysophosphatidic acid (see ). (Bottom) TBI can be imported via endocytosis by binding to CD71; Fe(III) is then converted to Fe(II) by STEAP3 prior to being transported from the endosomal compartment to the cytosolic LIP by DMT1. Alternatively, NTBI can be imported into cells by DMT1 (following conversion of Fe(III) to Fe(II) by DCYTB), ZIP8, or ZIP14 []. From the LIP, iron may be (a) transported to the mitochondria for use in Fe-S cluster generation, (b) loaded to ferritin by PCBP1, or (c) used by the cell for other cellular processes. Iron can also be released from the ferritin complex via NCOA4-mediated ferritinophagy. Increased iron levels in the cell can promote the formation of lipid peroxides, a process critical for ferroptosis (shown in grey). Please see [,,,,,,,,] for comprehensive reviews of these pathways and the contributing enzymes.
